Organism: Homo sapiens
Source: CollecTRI2
Regulator class: candidate transcription cofactor
Content: signed links from curated resources and from text mining of abstracts (ExTRI2); counts in brackets are statements of an increase or a decrease

Activated targets (5):
- HERC5 (HECT and RLD domain containing E3 ubiquitin protein ligase 5): ExTRI2; PMID 24693865
- RAN (RAN, member RAS oncogene family): ExTRI2 (6 up, 0 down); PMID 26864624, 7603572, 25348717, 10779340, 33539787, 8896453
- RPGR (retinitis pigmentosa GTPase regulator): ExTRI2; PMID 17249551, 16052169
- CDK4 (cyclin dependent kinase 4): ExTRI2; PMID 33630417
- E2F1 (E2F transcription factor 1): ExTRI2 (2 up, 0 down); PMID 29789527

Repressed targets (2):
- CD274 (CD274 molecule): ExTRI2 (1 up, 2 down); PMID 33630417
- CDKN1B (cyclin dependent kinase inhibitor 1B): ExTRI2; PMID 33630417

Targets with no sign in the literature, given a positive sign by the database's default rules (5):
- ALS2 (alsin Rho guanine nucleotide exchange factor ALS2): ExTRI2; PMID 19023603
- SLC12A5 (solute carrier family 12 member 5): ExTRI2; PMID 18769030
- RCC2 (regulator of chromosome condensation 2): ExTRI2; PMID 31839818, 12919680
- SET (SET nuclear proto-oncogene): ExTRI2; PMID 20668449
- EZH2 (enhancer of zeste 2 polycomb repressive complex 2 subunit): ExTRI2; PMID 37747077

Regulator: RCC1 (regulator of chromosome condensation 1)
